Curated chemical-gene interactions, Comparative Toxicogenomics Database
Organism: Mus musculus

The compound results in decreased expression of mRNA:
- Acta2, Ccn2, Tgfb1 (PMID 30056145)

The compound results in decreased expression of protein:
- Acta2 (PMID 30056145)

Interactions in context:
- the compound inhibits the reaction [Carbon Tetrachloride results in increased expression of ACTA2 protein] (PMID 30056145)
- the compound inhibits the reaction [Dietary Fats results in increased expression of AGER protein] (PMID 24795233)
- the compound inhibits the reaction [Dietary Fats results in increased activity of CASP1 protein] (PMID 24795233)
- the compound inhibits the reaction [Carbon Tetrachloride results in increased expression of CCL2 protein] (PMID 30056145)
- the compound inhibits the reaction [Carbon Tetrachloride results in increased expression of COL3A1 protein] (PMID 30056145)
- the compound inhibits the reaction [Carbon Tetrachloride results in increased expression of CXCL2] (PMID 30056145)
- the compound inhibits the reaction [Dietary Fats results in increased phosphorylation of IKBKB protein] (PMID 24795233)
- the compound inhibits the reaction [Carbon Tetrachloride results in increased expression of IL1B protein] (PMID 30056145)
- the compound inhibits the reaction [Dietary Fats results in increased expression of IL1B protein] (PMID 24795233)
- the compound inhibits the reaction [Carbon Tetrachloride results in decreased expression of MMP9 protein] (PMID 30056145)
- the compound inhibits the reaction [Dietary Fats results in increased degradation of NFKBIA protein] (PMID 24795233)
- the compound inhibits the reaction [Dietary Fats results in increased expression of NLRP3 protein] (PMID 24795233)
- the compound inhibits the reaction [Dietary Fats results in increased expression of NOS2 protein] (PMID 24795233)
- the compound inhibits the reaction [Carbon Tetrachloride results in increased expression of PCNA protein] (PMID 30056145)
- the compound inhibits the reaction [Dietary Fats results in increased expression of PTGS2 protein] (PMID 24795233)
- the compound inhibits the reaction [Dietary Fats results in increased expression of PYCARD protein] (PMID 24795233)
- the compound inhibits the reaction [Carbon Tetrachloride results in increased expression of TIMP1 protein] (PMID 30056145)
- the compound inhibits the reaction [Lipopolysaccharides results in increased expression of TNF] (PMID 18720166)
- the compound inhibits the reaction [Dietary Fats results in increased expression of TXNIP protein] (PMID 24795233)

Effects on cell and tissue processes:
- the compound inhibits the reaction [Carbon Tetrachloride results in increased lipid oxidation], in Liver (PMID 30056145)
- the compound inhibits the reaction [[Carbon Tetrachloride results in increased lipid oxidation] which results in increased abundance of Malondialdehyde], in Liver (PMID 30056145)
- the compound inhibits the reaction [Carbon Tetrachloride results in decreased mitochondrial electron transport, succinate to ubiquinone], in Liver (PMID 30056145)
- the compound results in increased negative regulation of hepatic stellate cell activation, in Liver, Hepatic Stellate Cells, Cells, Cultured (PMID 30056145)
- the compound inhibits the reaction [Carbon Tetrachloride results in increased negative regulation of mitochondrial electron transport, NADH to ubiquinone], in Liver (PMID 30056145)
- the compound inhibits the reaction [Dietary Fats results in increased positive regulation of I-kappaB kinase/NF-kappaB signaling], in Kidney (PMID 24795233)
- the compound inhibits the reaction [Dietary Fats results in increased positive regulation of NLRP3 inflammasome complex assembly], in Kidney (PMID 24795233)
- the compound inhibits the reaction [Dietary Fats results in increased positive regulation of reactive oxygen species metabolic process], in Kidney (PMID 24795233)
- the compound inhibits the reaction [Carbon Tetrachloride results in increased protein oxidation], in Liver (PMID 30056145)
- the compound affects regulation of macrophage differentiation, in Liver (PMID 30056145)

Compound: Anthocyanins (MeSH D000872)
